Text mining of the figure suggests these Homo sapiens genes: SRC, IPMK, APP

Caption: The proteins involved in 5-HT4d receptor-mediated non-amyloidogenic APP shedding are shown with green circles while orange circles and red characters indicate proteins or second messengers that were tested but were ineffective in modulating 5-HT4d receptor-stimulated sAPPα release. The dotted lines with the question marks indicate remaining areas of investigation for further elucidation of the molecular mechanism of α-secretase activation. cAMP-dependent pathway of α-secretase induction was previously reported and is depicted as a plausible way for 5-HT4d receptor-mediated sAPPα release .
Paper: Regulation of Amyloid Precursor Protein Processing by Serotonin Signaling. Anna A. Pimenova, et al. PLoS One. 2014;9(1):e87014. PMC3897773, F7
Pathway figure: Regulation of Amyloid Precursor Protein Processing by Serotonin Signaling
